KRT19 (keratin 19)
Signalling relations curated in SPIKE. Organism: Homo sapiens.

- Upstream: MIRLET7B inhibits (-) KRT19. immunocytochemistry [Pan 2010, PMID 19998415]
- Interacts with: DMD (Y2H) [PMID 17145710]; ZNF638 (IP) [PMID 16189514]; SFI1 (IP) [PMID 16189514]; DGCR6L (IP) [PMID 16189514]; RAF1 [PMID 15314064]; FAM107A (Y2H) [PMID 16189514]; KRT15 (IP) [PMID 16189514]; KRT6B (IP) [PMID 16189514]; ABI2 (IP) [PMID 16189514]; FANCG (IP) [PMID 16189514]; APC (Y2H) [PMID 20936779]; USHBP1 (IP) [PMID 16713569]; DEPP1 (IP) [PMID 16189514, 16713569]; EXOC8 (IP) [PMID 16189514]; PLEKHA5 (Y2H) [PMID 20936779]; PCM1 (IP) [PMID 16189514]; YWHAZ [PMID 15314064]; HGS (IP) [PMID 16189514, 16713569]